SynGO synapse annotation of Actr3
Organism: Rattus norvegicus
Type: Gene Ontology causal activity model
Rationale: Adult rat forebrains were isolated, homogenized and then centrifuged multiple times (including one spin with a sucrose gradient) to yield postsynaptic densities (PSDs). PSDs were then separated on a 1D SDS gel and 14 gel slices were cut from this gel. The slices were trypsinzied and then separated using LC-MS/MS. MS/MS spectra were then compared to the NCBI database using the Sequest algorithm to identify peptides. 374 proteins were found in the PSD.. Experimental description: Paper just specifies rat with no reference to strain in this paper or the cited papers about the protocol.

Annotated activities:
1. activity of Actr3 [cell fractionation, mass spectrometry: PMID 15020595]
   occurs in: postsynapse (part of forebrain) [PMID 15020595]

Gene products: Actr3